1,6-anhydro-N-acetylmuramate degradation in Rhizobium etli (strain ATCC 51251 / DSM 11541 / JCM 21823 / NBRC 15573 / CFN 42)

Class: Amino-sugar metabolism

Member: Anhydro-N-acetylmuramic acid kinase, gene anmK (RHE_CH02257), UniProt Q2K7Z9, EC 2.7.1.170
  1,6-anhydro-N-acetyl-beta-muramate + ATP + H2O = N-acetyl-D-muramate 6-phosphate + ADP + H(+) [RHEA:24952]
  Function: Catalyzes the specific phosphorylation of 1,6-anhydro-N-acetylmuramic acid (anhMurNAc) with the simultaneous cleavage of the 1,6-anhydro ring, generating MurNAc-6-P. Is required for the utilization of anhMurNAc either imported from the medium or derived from its own cell wall murein, and thus plays a role in cell wall recycling.
  Evidence for the pathway: by sequence model
